Automatic matches of the figure's words to Homo sapiens gene names (unchecked): RICTOR, MTOR, EIF4E

Caption: The PI3K pathway is activated in response to many extracellular stimuli resulting in the activation of the downstream serine/threonine kinase, mTOR. mTOR is a multi-domain protein which associates with several binding partners to form two different complexes mTORC1 and mTORC2. mTORC1 phosphorylates the translation repressors 4E-BPs, which then dissociate from eIF4E, allowing eIF4F formation and thus promoting translation. Mitogenic and stress signals activate components of the MAPK pathway including the ERK and p38 MAP kinase. Both converge to activate Mnk1/2, which bind to eIF4G and phosphorylate eIF4E at Ser209. Both pathways are hyperactivated in the majority of human malignancies. Drugs targeting, these signalling pathways and translation initiation factors are shown in red.
Paper: Signalling to eIF4E in cancer. Nadeem Siddiqui, et al. Biochem Soc Trans. 2015 Oct 1;43(5):763-772. PMC4613458, F2
Pathway figure: Signalling to eIF4E in cancer
